GYG2: innate immunity interactions
Curated in InnateDB. Organism: Homo sapiens.

APP physically associates with GYG2 (physical association). protein array, PMID 21832049